Caption: Hypothetical pathway depicting the role of lncRNA, miRNA, and mRNA in seed development regulation at early and later stages in ricebean. Eclipse are miRNAs, dashed rectangles are mRNAs, and blue sketched boxes are lncRNAs
Paper: Genome-wide identification of long non-coding RNAs revealing their regulatory roles under seed development in ricebean (Vigna umbellata). Priyanka Rattan, et al. BMC Plant Biol. 2026;26(NA). PMC13255508, F12
Pathway figure: Hypothetical pathway depicting the role of lncRNA, miRNA, and mRNA in seed development regulation at early and later stages in ricebean
